Pathway: S-adenosyl-L-methionine biosynthesis
Organism: Streptococcus pneumoniae (strain ATCC BAA-255 / R6)

Class: Amino-acid biosynthesis

Sub-pathway: S-adenosyl-L-methionine from L-methionine
Step 1 of 1: S-adenosylmethionine synthase, gene metK (spr0671), UniProt Q8DQH0, EC 2.5.1.6
  L-methionine + ATP + H2O = S-adenosyl-L-methionine + phosphate + diphosphate [RHEA:21080]
  Cofactors: Mg(2+), K(+)
  Location: Cytoplasm
  Function: Catalyzes the formation of S-adenosylmethionine (AdoMet) from methionine and ATP. The overall synthetic reaction is composed of two sequential steps, AdoMet formation and the subsequent tripolyphosphate hydrolysis which occurs prior to release of AdoMet from the enzyme.
  Evidence for the pathway: by sequence model
